# diguanylate cyclase
KEGG ortholog K18968
Symbol: adrA
EC: 2.7.7.65

Pathways
* Biofilm formation - Escherichia coli (map02026)

Functional classification
* Enzymes > 2. Transferases > 2.7  Transferring phosphorus-containing groups > 2.7.7  Nucleotidyltransferases > 2.7.7.65  diguanylate cyclase

Genes in model organisms
* Escherichia coli K-12 MG1655: dgcC

Cross-references
* COG: COG2199
* GO: 0052621
* TC: 9.B.34.1.2

References
* Simm R et al. GGDEF and EAL domains inversely regulate cyclic di-GMP levels and transition from sessility to motility. Mol Microbiol 53:1123-34 (2004) doi:10.1111/j.1365-2958.2004.04206.x
